Organism: Escherichia coli (strain SMS-3-5 / SECEC)

Sub-pathway: D-glyceraldehyde 3-phosphate and acetaldehyde from 2-deoxy-alpha-D-ribose 1-phosphate
Step 1 of 2: Phosphopentomutase, gene deoB (EcSMS35_4932), UniProt B1LEI8, EC 5.4.2.7
  2-deoxy-alpha-D-ribose 1-phosphate = 2-deoxy-D-ribose 5-phosphate [RHEA:27658]
  alpha-D-ribose 1-phosphate = D-ribose 5-phosphate [RHEA:18793]
  Cofactors: Mn(2+)
  Location: Cytoplasm
  Evidence for the pathway: by sequence model
Step 2 of 2: Deoxyribose-phosphate aldolase, gene deoC (EcSMS35_4930), UniProt B1LEI6, EC 4.1.2.4
  2-deoxy-D-ribose 5-phosphate = D-glyceraldehyde 3-phosphate + acetaldehyde [RHEA:12821]
  Location: Cytoplasm
  Evidence for the pathway: by sequence model

Pathway: 2-deoxy-D-ribose 1-phosphate degradation (carbohydrate degradation) in Escherichia coli (strain SMS-3-5 / SECEC).
